MNXR173259: Isocitrate:NADP+ oxidoreductase

Reaction: (S)-oxalosuccinate + H(+) + NADPH = D-erythro-isocitrate + NADP(+)
Mass and charge balanced.
Compounds:
- (S)-oxalosuccinate (MNXM1093495; chebi:153066), C6H3O7, charge -3, SMILES O=C([O-])C[C@H](C(=O)[O-])C(=O)C(=O)[O-]
- H(+) (MNXM1; mnx:PROTON), H, charge 1, SMILES [H+]
- NADPH (MNXM738702; chebi:57783), C21H26N7O17P3, charge -4, SMILES NC(=O)C1=CN([C@@H]2O[C@H](COP(=O)([O-])OP(=O)([O-])OC[C@H]3O[C@@H](N4C=NC5=C4N=CN=C5N)[C@H](OP(=O)([O-])[O-])[C@@H]3O)[C@@H](O)[C@H]2O)C=CC1
- D-erythro-isocitrate (MNXM3963; chebi:15563), C6H5O7, charge -3, SMILES O=C([O-])C[C@H](C(=O)[O-])[C@H](O)C(=O)[O-]
- NADP(+) (MNXM5; chebi:58349), C21H25N7O17P3, charge -3, SMILES NC(=O)C1=CC=C[N+]([C@@H]2O[C@H](COP(=O)([O-])OP(=O)([O-])OC[C@H]3O[C@@H](N4C=NC5=C4N=CN=C5N)[C@H](OP(=O)([O-])[O-])[C@@H]3O)[C@@H](O)[C@H]2O)=C1
EC numbers: 1.1.1.42 (isocitrate dehydrogenase (NADP(+)))

The same reaction in each source database:
- ModelSEED rxn15279 (Isocitrate:NADP+ oxidoreductase; R01899): NADP + D-erythro-Isocitric acid = NADPH + H+ + Oxalosuccinate
